Reaction: leucrose + Acceptor = 3'-ketoleucrose + a reduced two electron carrier
Not balanced or not checked.
Compounds:
- leucrose (MNXM1368380; chebi:79285), C12H22O11, charge 0, SMILES OC[C@H]1O[C@H](O[C@@H]2COC(O)(CO)[C@@H](O)[C@@H]2O)[C@H](O)[C@@H](O)[C@@H]1O
- Acceptor (MNXM8975; keggC:C00028)
- 3'-ketoleucrose (MNXM1559471; metacycM:3-Keto-leucrose), C12H20O11, charge 0, SMILES O=C1[C@@H](O)[C@@H](O[C@@H]2COC(O)(CO)[C@@H](O)[C@@H]2O)O[C@H](CO)[C@H]1O
- a reduced two electron carrier (MNXM36; metacycM:Donor-H2), H4*, charge 0, SMILES [H][*]([H])([H])[H]

The same reaction in each source database:
- MetaCyc: leucrose + an oxidized electron carrier => 3'-ketoleucrose + a reduced two electron carrier

Names: glucoside 3-dehydrogenase (acceptor)
EC numbers: 1.1.99.13 (glucoside 3-dehydrogenase (acceptor))
Source identifiers: MetaCyc RXN-22807
MetaNetX MNXR199556
